UMP biosynthesis via salvage pathway in Legionella pneumophila (strain Paris)

Class: Pyrimidine metabolism

Sub-pathway: UMP from uracil
Step 1 of 1: Uracil phosphoribosyltransferase, gene upp (lpp2196), UniProt Q5X340, EC 2.4.2.9
  UMP + diphosphate = 5-phospho-alpha-D-ribose 1-diphosphate + uracil [RHEA:13017]
  Cofactors: Mg(2+)
  Regulation: Allosterically activated by GTP.
  Evidence for the pathway: by sequence model
